MNXR136189: Phosphatidylserine decarboxylase (Ecoli)

Reaction: CO2 + Phosphatidylethanolamine (ecoli) = Phosphatidylserine (Ecoli)
Not balanced or not checked.
Compounds:
- CO2 (MNXM13; chebi:16526), CO2, charge 0, SMILES O=C=O
- Phosphatidylethanolamine (ecoli) (MNXM91271; biggM:pe_EC)
- Phosphatidylserine (Ecoli) (MNXM91692; biggM:ps_EC)
EC numbers: 4.1.1.65 (phosphatidylserine decarboxylase)

The same reaction in each source database:
- ModelSEED rxn10110 (Phosphatidylserine decarboxylase (Ecoli); PSD_EC): H+ + phosphatidylserine (Ecoli) = CO2 + Phosphatidylethanolamine (Ecoli)
